slc10a2 (ZFIN:ZDB-GENE-040426-1328)
GO-CAM causal activity model. Organism: Danio rerio.

Annotated activities:
- slc10a2 acts causally upstream of or within organic hydroxy compound transport [PMID 22899095]